BRINP3-DT (Homo sapiens): relations recorded in Comparative Toxicogenomics Database

BRINP3-DT is affected by rotenone [PMID 29955902]; sodium arsenite [PMID 29301061].